# Grb2-Ptk2b-Ptpn6-Syk complex
Organism: Mus musculus
Source: CORUM 5.0

Subunits:
- Grb2
- Ptk2b
- Ptpn6
- Syk